Lapatinib
Sus scrofa, Comparative Toxicogenomics Database, MeSH D000077341

Lapatinib results in decreased activity of protein:
- FSHB, LHB (PMID 23375200)

Interactions in context:
- Lapatinib inhibits the reaction [FSHB protein results in increased abundance of Progesterone] (PMID 23375200)
- Lapatinib inhibits the reaction [LHB protein results in increased abundance of Progesterone] (PMID 23375200)
